Wnt signaling pathway
Addressing cancer signal transduction pathways with antisense and siRNA oligonucleotides. Rudolph L Juliano. NAR Cancer. 2020 Sep;2(3):zcaa025. PMC7520847, Figure 2

The Wnt signaling pathway. The key element of the Wnt pathway, β-catenin, has dual functions. It is both a transcriptional activator in the nucleus that regulates cell growth and also a key component of cell adhesion junctions. A multiprotein complex in the cytosol regulates the intracellular levels of β-catenin. Abbreviations: cadherins; a family of cell–cell adhesion proteins; Wnt, a family of polypeptide mediators; Fzd, Frizzled, a receptor for Wnt; Lrp5/6, lipoprotein receptor-related protein 5/6, a co-receptor for Wnt; Axin 1, a structural protein; APC, adenomatous polyposis coli, a structural protein; Ck1; casein kinase 1, a serine–threonine kinase; Gsk3, glycogen synthase kinase 3, a serine–threonine kinase; β-TrCP, β-transducin repeat-containing protein, a ubiquitin ligase; Tcf, TCF/LEF, T-cell factor/lymphoid enhancer factor, transcription factors.

Automatic matches of the figure's words to Homo sapiens gene names (unchecked): LRP5, LRP6, CAT, APC, AXIN1
